Pathway figure: Proposed pathway connecting HMGB1, TLR4, TLR2, MyD88, and TRIF signaling to inflammation and regeneration following muscle ischemia
Paper: The Toll of Vascular Insufficiency: Implications for the Management of Peripheral Arterial Disease. Jun Xu, et al. J Immunol Res. 2016;2016:8249015. PMC4779544, F1
Text mining of the figure suggests these Homo sapiens genes: HMGB1, TLR4, TLR2, MYD88

Caption: Proposed pathway connecting HMGB1, TLR4, TLR2, MyD88, and TRIF signaling to inflammation and regeneration following muscle ischemia. We have shown that HMGB1 is released from ischemic myocytes and TLRs 2 and 4 have opposing roles following hindlimb ischemia. This proposed mechanism demonstrates the interplay between TLR4, TLR2, MyD88, and TRIF in response to skeletal muscle ischemia.
